Organism: Homo sapiens
Category: Metabolic

## Proteins
5'-nucleotidase (NT5E, P21589)

Pathway: CDRS (PW064757)